Equation: L-seryl-[protein] = D-seryl-[protein]
Left side:
- L-seryl-[protein]: GENERIC:9863; reactive part L-serine residue (CHEBI:29999)
Right side:
- D-seryl-[protein]: GENERIC:9864; reactive part D-serine residue (CHEBI:29998)
Reaction SMILES (left to right): *N[C@@H](CO)C(*)=O>>*N[C@H](CO)C(*)=O
Status: approved, chemically balanced.

Enzymes curated in Swiss-Prot (1 proteins, 1 organisms):
- Agelenopsis aperta (North American funnel-web spider) (Agelenopsis gertschi): (Q9TXD8; physiological direction left-to-right and right-to-left; experimental; PMID:7622482)

Literature: PMID:7622482

Enzyme classification: EC 5.1.1.16, protein-serine epimerase
Gene Ontology function: GO:0018365 protein-serine epimerase activity
Cross-references: MetaCyc 5.1.1.16-RXN; KEGG R05175
Rhea entry RHEA:10660.
